Caption: Multiple regulatory loops exist within the EGF signaling cascade. After the EGF receptor is activated by ligand two exchange factors generate active Ras, the classical Grb2-SOS complex and the recently discovered PLD mediated SOS recruitment. SOS activates Ras, which in turn recruits and activates the MAP kinase module. Multiple regulatory loops exist with the cascade, including a positive feedback loop from active Ras to SOS, a positive feed-forward loop from Ras to KSR, a positive feedback loop from ERK to KSR, a negative feedback loop from ERK to Raf, and a negative feedback loop from ERK back onto itself via the phosphatase DUSP6. The presence of so many regulatory loops provides the pathway with a variety of control systems, which may be used to create different types of output from the Ras pathway in vivo.
Paper: Ras nanoclusters. Angus Harding, et al. Cell Cycle. ;7(2):127-134. PMC2782570, Figure 1
Pathway figure: Multiple regulatory loops exist within the EGF signaling cascade
